EC 1.18.1.6: adrenodoxin-NADP+ reductase (BRENDA)
Reaction: 2 reduced adrenodoxin + NADP+ + H+ = 2 oxidized adrenodoxin + NADPH
Class: Oxidoreductases > Acting on iron-sulfur proteins as donors > With NAD+ or NADP+ as acceptor
Synonyms: AdR, adrenodoxin oxidoreductase, adrenodoxin reductase, FDXR, ferredoxin reductase, FLP, FprA, NADPH adrenodoxin reductase, NADPH-adrenodoxin reductase, NADPH:adrenal ferredoxin adrenodoxin reductase, NADPH:adrenal ferredoxin oxidoreductase, NADPH:adrenodoxin oxidoreductase, NADPH:adrenodoxin reductase, nicotinamide adenine dinucleotide phosphate-adrenodoxin reductase, TPNH-cytochrome P-450 reductase
MetaCyc pathways: NADPH to cytochrome c oxidase via plastocyanin; photosynthesis light reactions
BRENDA pathways: oxidative phosphorylation

Protein:
- Bos taurus, Homo sapiens [Hanukoglu 1980, Hanukoglu 1987, Hiwatashi 1976b, Omura 1966, Warburton 1995, Kuban R.J.; Marg 1993, Tuckey 2002, Ewen 2008, Liao 2010, Kobayashi 1995, Cao 2000, Sagara 1993, Hanukoglu 1986, Hanukoglu 1989, Mueller 2001, de Rosa 2007, Cenas 1990, Sugiyama 1975, Hara 1989, Fujii 1991, Sakamoto 1982, Hiwatashi 1982, Chu 1973, Driscoll 1986, Miura 1991]
- further papers [Salamanca-Pinzon 2011, Imamichi 2014, Linares 2015, Khatri 2016, Khatri 2017, Abdulmughni 2017, Ershov 2017, Khalil 2017]
- bovine; Bos taurus [Hiwatashi 1976a]
- pig; Sus scrofa [Hiwatashi 1977]
- FDXR (P08165); Bos taurus [Ziegler 2000, Ziegler 1999, Hanukoglu 2017]
- fprA (P9WIQ3) (gene fprA); Mycobacterium tuberculosis [McLean 2003]

Natural substrates and products:
- NADPH + oxidized ferredoxin -> NADP+ + reduced ferredoxin (first enzyme in mitochondrial P-450-linked monooxygenase system catalyzing several steps in the biosynthesis of steroid hormones, bile acids or vitamin D3 in various tissues); Bos taurus, Sus scrofa [Hiwatashi 1976a, Hiwatashi 1977]
- oxidized adrenodoxin + NADPH + H+ -> reduced adrenodoxin + NADP+; Bos taurus [Cao 2000, Hanukoglu 1989]
- reduced adrenodoxin + NADP+ + H+ -> oxidized adrenodoxin + NADPH; Homo sapiens, Bos taurus [Linares 2015, Khatri 2016, Khatri 2017, Abdulmughni 2017, Hanukoglu 2017, Ershov 2017, Khalil 2017]
- reduced ferredoxin + NAD(P)+ <=> oxidized ferredoxin + NAD(P)H; Mycobacterium tuberculosis [McLean 2003]

Substrates and products:
- NADP+ is also oxidized to 3-carboxamide-4-pyridone adenine dinucleotide phosphate by adrenodoxin reductase in the presence of air oxygen; Bos taurus [de Rosa 2007]
- adrenodoxin stimulates the oxidation of NADPH by 1,4-benzoquinone, catalyzed by NADPH:adrenodoxin reductase. It prevents the enzyme inhibition by NADPH and forms an additional pathway of benzoquinone reduction presumably via reduced adrenodoxin. Adrenodoxin decreases the affinity of the enzyme for NADPH by a limiting factor of 3 and NADP+ decreases the enzyme affinity for adrenodoxin; Bos taurus [Cenas 1990]
- anaerobic reduction of AdR with NADPH or the photoreduction of AdR in the presence of NADP+ and EDTA produces a multicomponent equilibrium which is dependent upon the concentration of NADPH and the temperature; Bos taurus [Sakamoto 1982]
- modified adrenodoxin (at His-10, His-66, and His-62 with diethyl dicarbonate) exhibits reduced affinity for adrenodoxin reductase; Bos taurus [Miura 1991]
- the enzyme contains a second, kinetically distinct and inhibitory pyridine nucleotide-binding site; Mycobacterium tuberculosis [McLean 2003]
- 2 ferricyanide + NADPH -> 2 ferrocyanide + NADP+ + H+ (diaphorase activity); Mycobacterium tuberculosis [McLean 2003]
- 2 ferricyanide + NADPH -> 2 ferrocyanide + NADP+ + H+ (the enzyme also has NADPH-ferricyanide activity); Bos taurus [Fujii 1991]
- ferricyanide + NADH <=> ferrocyanide + NAD+ + H+; Mycobacterium tuberculosis [McLean 2003]
- NADPH + H+ + oxidized 2,6-dichlorophenolindophenol -> NADP+ + reduced 2,6-dichlorophenolindophenol (diaphorase activity); Mycobacterium tuberculosis [McLean 2003]
- NADPH + oxidized ferredoxin -> NADP+ + reduced ferredoxin; Bos taurus, Sus scrofa [Hiwatashi 1976a, Hiwatashi 1977, Hanukoglu 1987]
- oxidized 2,6-dichlorophenolindophenol + NADPH <=> reduced 2,6-dichlorophenolindophenol + NADP+ + H+; Mycobacterium tuberculosis [McLean 2003]
- oxidized adrenodoxin + NADH + H+ -> reduced adrenodoxin + NAD+ (the enzyme has low affinity for NADH); Bos taurus [Chu 1973]
- oxidized adrenodoxin + NADPH + H+ -> reduced adrenodoxin + NADP+; Bos taurus, Homo sapiens [Hanukoglu 1980, Tuckey 2002, Liao 2010, Kobayashi 1995, Sagara 1993, Hanukoglu 1986, de Rosa 2007, Sugiyama 1975, Hara 1989, Sakamoto 1982, Driscoll 1986, Miura 1991, Ziegler 1999, Salamanca-Pinzon 2011]
- oxidized adrenodoxin + NADPH + H+ -> reduced adrenodoxin + NADP+ (best substrate combination); Bos taurus [Chu 1973]
- oxidized adrenodoxin + NADPH + H+ -> reduced adrenodoxin + NADP+ (tightly and loosely bound enzyme forms show similar activities); Bos taurus [Hiwatashi 1982]
- reduced adrenodoxin + NADP -> oxidized adrenodoxin + NADPH + H+; Bos taurus [Cenas 1990]
- reduced ferredoxin + NADP+ <=> oxidized ferredoxin + NADPH; Homo sapiens, Bos taurus [Ewen 2008]

Cofactors:
- the enzyme contains a second, kinetically distinct and inhibitory pyridine nucleotide-binding site; Mycobacterium tuberculosis [McLean 2003]
- [2Fe-2S]-center; Bos taurus [Mueller 2001]
- FAD; Bos taurus, Homo sapiens [Hanukoglu 1980, Tuckey 2002, Ewen 2008, Kobayashi 1995, Cao 2000, Hanukoglu 1986, Hanukoglu 1989, Mueller 2001, Cenas 1990, Sugiyama 1975, Hara 1989, Sakamoto 1982, Hiwatashi 1982, Miura 1991, Ziegler 1999, Salamanca-Pinzon 2011, Hanukoglu 2017, Khalil 2017]
- FAD (contains 0.8 FAD per mol enzyme); Bos taurus [Sagara 1993]
- FAD (flavoenzyme, determination of reduction potential); Mycobacterium tuberculosis [McLean 2003]
- FAD (flavoprotein); Bos taurus [Hiwatashi 1976a]
- FAD (the enzyme contains 1 mol FAD per mole enzyme); Bos taurus [Chu 1973]
- FAD (the enzyme contains one molecule of FAD noncovalently bound to a subunit); Bos taurus [Fujii 1991]
- NAD(P)+ (preference for NADP+); Mycobacterium tuberculosis [McLean 2003]
- NADP+; Bos taurus, Homo sapiens [Ziegler 2000, Ewen 2008, Linares 2015, Khatri 2016, Khatri 2017, Abdulmughni 2017, Hanukoglu 2017, Khalil 2017]
- NADPH (dependent on); Homo sapiens [Ershov 2017]

Activators (+):
- adrenodoxin (organized complexes consisting of adrenodoxin reductase and adrenodoxin are more active in the presence of free adrenodoxin than in its absence); Bos taurus [Hara 1989]

Inhibitors (-):
- the enzyme contains a second, kinetically distinct and inhibitory pyridine nucleotide-binding site; Mycobacterium tuberculosis [McLean 2003]
- 2',5'-ADP (2',5'-ADP inhibits the NADPH-ferricyanide reductase activity of the enzyme competitively); Bos taurus [Fujii 1991]
- 5,5'-dithiobis(2-nitrobenzoate) (NAD+, NADP+ prevent inhibition); Bos taurus [Hiwatashi 1976b]
- diethyl dicarbonate (NAD+, NADP+ prevent inhibition); Bos taurus [Hiwatashi 1976b]

Ki:
- 0.28 mM for 2',5'-ADP (at 25°C in 50 mM potassium phosphate, pH 7.4); Bos taurus [Fujii 1991]

KM:
- transient and steady-state kinetics of diaphorase and flavin reductase activities, determination of reduction potential; Mycobacterium tuberculosis [McLean 2003]
- 0.000016 mM for oxidized adrenodoxin (recombinant enzyme, in 50 mM potassium phosphate (pH 7.4), temperature not specified in the publication); Bos taurus [Sagara 1993]
- 0.000017 mM for oxidized adrenodoxin (native enzyme, in 50 mM potassium phosphate (pH 7.4), temperature not specified in the publication); Bos taurus [Sagara 1993]
- 0.0012 mM for NADPH (intact enzyme); Bos taurus [Warburton 1995]
- 0.00182 mM for NADPH (in sodium phosphate buffer, pH 7.5, temperature not specified in the publication); Bos taurus [Chu 1973]
- 0.0027 mM for NADPH (proteolyzed 22.8 kDa enzyme); Bos taurus [Warburton 1995]
- 0.0041 mM for NADPH (diaphorase activity with ferricyanide, pH 7.2, 30°C); Mycobacterium tuberculosis [McLean 2003]
- 0.051 mM for NADH (diaphorase activity with ferricyanide, pH 7.2, 30°C); Mycobacterium tuberculosis [McLean 2003]
- 0.16 mM for ferricyanide (pH 7.2, 30°C); Mycobacterium tuberculosis [McLean 2003]
- 2.5 mM for oxidized 2,6-dichloroindophenol (pH 7.2, 30°C); Mycobacterium tuberculosis [McLean 2003]
- 5.56 mM for NADH (in sodium phosphate buffer, pH 7.5, temperature not specified in the publication); Bos taurus [Chu 1973]

kcat:
- 0.011 s-1 for oxidized 2,6-dichlorophenolindophenol (pH 7.2, 30°C); Mycobacterium tuberculosis [McLean 2003]
- 25.6 s-1 for NADH (flavin reduction, pH 7.2, 30°C); Mycobacterium tuberculosis [McLean 2003]
- 33.7 s-1 for ferricyanide (pH 7.2, 30°C); Mycobacterium tuberculosis [McLean 2003]
- 50.6 s-1 for NADPH (flavin reduction, pH 7.2, 30°C); Mycobacterium tuberculosis [McLean 2003]

Specific activity:
- 0.03 µmol/min/mg (tightly bound enzyme form from homogenate, at pH 7.4 and 25°C); Bos taurus [Hiwatashi 1982]
- 0.11 µmol/min/mg (crude extract, in potassium phosphate, pH 7.4, at 37°C); Bos taurus [Sugiyama 1975]
- 1.01 µmol/min/mg (NADPH-oxidase activity at 25°C); Bos taurus [Hiwatashi 1976a]
- 13.2 µmol/min/mg (purified enzyme, in potassium phosphate, pH 7.4, at 37°C); Bos taurus [Sugiyama 1975]
- 20 µmol/min/mg (NADPH-ferricyanide reductase activity at 25°C); Bos taurus [Hiwatashi 1976a]
- 22 µmol/min/mg (tightly bound enzyme form after 733fold purification, at pH 7.4 and 25°C); Bos taurus [Hiwatashi 1982]
- 22.8 µmol/min/mg (NADPH-ferricyanide reductase activity); Sus scrofa [Hiwatashi 1977]
- 23.05 µmol/min/mg (NADPH-ferricyanide reductase activity, purification method 1); Sus scrofa [Hiwatashi 1977]
- 8.8 µmol/min/mg (NADPH-cytochrome c reductase acticvity); Bos taurus [Hiwatashi 1976a]

Function:
- metabolism (the enzyme functions in the mitochondrial electron transport chain for cytochrome P450-dependent steroid hydroxylation by donating the electrons to adrenodoxin which further transfers them to cytochromes P450scc or P4511beta); Bos taurus [Cenas 1990]
- metabolism (the enzyme is the first component in the mitochondrial P450 electron transfer systems. Coexpressed P450, adrenodoxin, and adrenodoxin reductase interact catalytically and allow Escherichia coli to oxidize both cholesterol and vitamin D3); Homo sapiens [Salamanca-Pinzon 2011]
- physiological function (adrenodoxin reductase is the first enzyme in the mitochondrial P450 systems which catalyzes several critical steps in the biosynthesis of steroid hormones in steroidogenic tissues); Bos taurus [Hanukoglu 1989]
- physiological function (the enzyme is an essential component of the electron transport system for the cytochrome P450-dependent hydroxylation); Bos taurus [Kobayashi 1995]
- physiological function (the enzyme is involved in the biosynthesis of all steroid hormones); Bos taurus [Ziegler 1999]

Expression:
- a SF-1 binding region is located within intron 2 of the human FDXR gene. FDXR transcription is activated through the SF-1 binding site within intron 2. Endogenous SF-1 knockdown in human adrenocortical H295R and KGN cells decreased FDXR expression. In H295R cells, strong binding of two histone markers of active enhancers, histones H3K27ac and H3K4me2, is detected near the SF-1 binding site within intron 2. The binding of these histone markers is decreased concurrent with SF-1 knockdown in H295R cells; Homo sapiens [Imamichi 2014]
- up-regulated (as compared to ovary adrenodoxin reductase concentration increases at least 50fold in corpora lutea); Bos taurus [Hanukoglu 1986]

Localisation:
- membrane; Bos taurus [Mueller 2001, Khalil 2017]
- membrane (the enzyme is partly embedded in the membrane); Bos taurus [Hanukoglu 1986]
- membrane (the enzyme is weakly associated with the membrane); Bos taurus [Liao 2010]
- mitochondrial membrane (the enzyme associates with the inner mitochondrial membrane); Bos taurus [Hanukoglu 1989]
- mitochondrion; Bos taurus, Homo sapiens [Hiwatashi 1976a, Hiwatashi 1976b, Omura 1966, Kuban R.J.; Marg 1993, Tuckey 2002, Kobayashi 1995, Sagara 1993, Cenas 1990, Sugiyama 1975, Hara 1989, Fujii 1991, Sakamoto 1982, Hiwatashi 1982, Driscoll 1986, Ziegler 1999, Imamichi 2014, Linares 2015, Hanukoglu 2017, Ershov 2017]

Source tissue:
- not detected in liver and testis; Bos taurus [Hanukoglu 1986]
- adrenal cortex; Bos taurus [Liao 2010, Kobayashi 1995, Sagara 1993, Hanukoglu 1986, Hanukoglu 1989, Mueller 2001, Cenas 1990, Sugiyama 1975, Hara 1989, Fujii 1991, Sakamoto 1982, Hiwatashi 1982]
- adrenal gland; Bos taurus [Hiwatashi 1976a, Hanukoglu 1987, Hiwatashi 1976b, Omura 1966, Kuban R.J.; Marg 1993, Chu 1973, Driscoll 1986, Miura 1991, Ziegler 1999]
- corpus luteum; Bos taurus [Hanukoglu 1986]
- Hep-G2 cell (HepG2/4TO-NOS, HepG2 cell line stably overexpressing endothelial nitric oxide synthase, NOS-3); Homo sapiens [Linares 2015]
- KGN cell; Homo sapiens [Imamichi 2014]
- NCI-H295R cell; Homo sapiens [Imamichi 2014]
- ovary; Bos taurus [Hanukoglu 1986]
- placenta; Homo sapiens [Tuckey 2002]
- retina; Bos taurus [Liao 2010]

Subunits:
- x * 43000, SDS-PAGE; Bos taurus [Hara 1989]
- x * 49357, recombinant enzyme, mass spectrometry; Mycobacterium tuberculosis [McLean 2003]
- x * 51000, calculated from amino acid sequence; Bos taurus [Khalil 2017]
- x * 51000, tightly bound enzyme form, SDS-PAGE; Bos taurus [Hiwatashi 1982]
- x * 52000, SDS-PAGE; Homo sapiens [Salamanca-Pinzon 2011]
- x * 54000, SDS-PAGE; Bos taurus [Sugiyama 1975, Fujii 1991]
- x * 54300, calculated from amino acid sequence; Bos taurus [Sugiyama 1975]
- monomer (1 * 51000, X-ray crystallography); Bos taurus [Ziegler 1999]
- monomer (1 * 54000, SDS-PAGE); Bos taurus [Chu 1973]

Molecular weight:
- 22800 Da (proteolysed enzyme); Bos taurus [Warburton 1995]
- 39000 Da (gel filtration); Bos taurus [Hiwatashi 1976a]
- 43000 Da (x * 43000, SDS-PAGE); Bos taurus [Hara 1989]
- 45000 Da (analytical ultracentrifugation); Sus scrofa [Hiwatashi 1977]
- 49000 Da (ultracentrifugation, gel filtration, SDS-PAGE); Sus scrofa [Hiwatashi 1977]
- 49357 Da (x * 49357, recombinant enzyme, mass spectrometry); Mycobacterium tuberculosis [McLean 2003]
- 50000 Da (gel filtration); Sus scrofa [Hiwatashi 1977]
- 51000 Da (1 * 51000, X-ray crystallography); Bos taurus [Ziegler 1999]
- 51000 Da (sedimentation equilibrium); Bos taurus [Hiwatashi 1976a]
- 51000 Da (x * 51000, tightly bound enzyme form, SDS-PAGE); Bos taurus [Hiwatashi 1982]
- 51400 Da (gel filtration); Bos taurus [Ewen 2008]
- 52000 Da (SDS-PAGE); Bos taurus [Hiwatashi 1976a]
- 52000 Da (x * 52000, SDS-PAGE); Homo sapiens [Salamanca-Pinzon 2011]
- 53000 Da (SDS-PAGE); Sus scrofa [Hiwatashi 1977]
- 54000 Da (gel filtration); Bos taurus [Chu 1973]
- 54000 Da (x * 54000, SDS-PAGE); Bos taurus [Sugiyama 1975, Fujii 1991]
- 54300 Da (x * 54300, calculated from amino acid sequence); Bos taurus [Sugiyama 1975]

pH optimum:
- 7.2 (assay at); Mycobacterium tuberculosis [McLean 2003]

Temperature optimum:
- 30 °C (assay at); Mycobacterium tuberculosis [McLean 2003]

Storage:
- -80°C, 50 mm potassium phosphate buffer (pH 7.4) in the dark, at least 3 months, no loss of activity; Bos taurus [Hiwatashi 1982]

Crystal structure:
- hanging drop vapor diffusion method, using 12% (w/v) PEG-8000 in 50 mM sodium cacodylate (pH 6.5), 100 mM calcium acetate; Bos taurus [Ziegler 1999]

Cloning:
- coexpressed with P450 27A1 and adrenodoxin in Escherichia coli DH5alpha cells; Homo sapiens [Salamanca-Pinzon 2011]
- expressed as a fusion protein system consisting of P45011beta, enzyme, and adrenodoxin in COS-1 cells; Bos taurus [Cao 2000]
- expressed in Escherichia coli; Homo sapiens [Tuckey 2002]
- expressed in Escherichia coli BL21(DE3) cells; Bos taurus [Ziegler 1999]
- expressed in Escherichia coli C43(DE3) cells; Bos taurus [Khatri 2016]
- expressed in Escherichia coli JM109 cells; Bos taurus [Sagara 1993]
- gene fprA, DNA and amino acid sequence determination and analysis, expression in Escherichia coli; Mycobacterium tuberculosis [McLean 2003]

Purification:
- adrenodoxin-Sepharose affinity column chromatography; Bos taurus [Sagara 1993]
- ammonium sulfate precipitation, adrenodoxin-Sepharose 6B column chromatography and Sephadex G-100 gel filtration; Bos taurus [Sugiyama 1975]
- DEAE-Fractogel column chromatography and adrenodoxin-Sepharose column chromatography; Bos taurus [Mueller 2001]
- ion exchange chromatography and 2'-5'-ADP-Sepharose column chromatography; Bos taurus [Ziegler 1999]
- octylamino-Sepharose 4B column chromatography, Sephadex G- 100 gel filtration and DEAE-Biogel A column chromatography; Bos taurus [Hara 1989]
- recombinant enzyme from Escherichia coli to homogeneity; Mycobacterium tuberculosis [McLean 2003]
- Sephadex G-100 gel filtration and DEAE-cellulose column chromatography; Bos taurus [Chu 1973]
- the tightly bound enzyme form is purified by sodium cholate solubilization, ammonium sulfate precipitation, DEAE-Sepharose column chromatography, 2,5-ADP-Sepharose column chromatography, and DEAE-Sepharose column chromatography. The loosely bound enzyme form is purified by ammonium sulfate precipitation, DEAE-cellulose column chromatography, 2,5-ADP-Sepharose column chromatography, and Sephadex G-25 gel filtration; Bos taurus [Hiwatashi 1982]

Names used:
- AdR; Homo sapiens, Bos taurus [Ewen 2008, Liao 2010, Cao 2000, Sagara 1993, Hanukoglu 1989, Mueller 2001, de Rosa 2007, Cenas 1990, Sugiyama 1975, Fujii 1991, Sakamoto 1982, Ziegler 1999, Salamanca-Pinzon 2011, Khatri 2016, Khatri 2017, Abdulmughni 2017, Ershov 2017, Khalil 2017]
- adrenodoxin oxidoreductase; Bos taurus [Kobayashi 1995]
- adrenodoxin reductase; Bos taurus, Homo sapiens [Hanukoglu 1980, Tuckey 2002, Ewen 2008, Liao 2010, Cao 2000, Sagara 1993, Hanukoglu 1986, Hanukoglu 1989, Mueller 2001, de Rosa 2007, Cenas 1990, Sugiyama 1975, Hara 1989, Fujii 1991, Hiwatashi 1982, Chu 1973, Miura 1991, Ziegler 1999, Salamanca-Pinzon 2011, Linares 2015, Khatri 2016, Khatri 2017, Abdulmughni 2017, Hanukoglu 2017, Khalil 2017]
- ADX reductase; Homo sapiens [Linares 2015]
- AdxR; Bos taurus [Hanukoglu 2017]
- FDXR; Homo sapiens [Imamichi 2014]
- ferredoxin reductase; Mycobacterium tuberculosis [McLean 2003]
- FLP; Bos taurus [Hanukoglu 1980]
- FprA; Mycobacterium tuberculosis [McLean 2003]
- NADPH adrenodoxin reductase; Bos taurus [Sugiyama 1975]
- NADPH-adrenodoxin reductase; Bos taurus, Homo sapiens [Liao 2010, Kobayashi 1995, Fujii 1991, Sakamoto 1982, Hiwatashi 1982, Driscoll 1986, Salamanca-Pinzon 2011]
- NADPH-dependent adrenodoxin reductase; Homo sapiens [Ershov 2017]
- NADPH:adrenal ferredoxin adrenodoxin reductase; Bos taurus [Kobayashi 1995]
- NADPH:adrenal ferredoxin oxidoreductase; Bos taurus [Fujii 1991, Ziegler 1999]
- NADPH:adrenodoxin oxidoreductase; Bos taurus [Sagara 1993]
- NADPH:adrenodoxin oxidoreductase mitochondrial; Homo sapiens [Linares 2015]
- NADPH:adrenodoxin reductase; Bos taurus [Cenas 1990]
- TPNH-cytochrome P-450 reductase; Bos taurus [Omura 1966]

References:
[Hanukoglu 1980] Hanukoglu, I.; Jefcoate, C.R. Mitochondrial cytochrome P-450sec. Mechanism of electron transport by adrenodoxin (1980), J. Biol. Chem., 255, 3057-3061.
[Hiwatashi 1976a] Hiwatashi, A.; Ichikawa, Y.; Maruya, N.; Yamano, T.; Aki, K. Properties of crystalline reduced nicotinamide adenine dinucleotide phosphate-adrenodoxin reductase from bovine adrenocortical mitochondria. I. Physicochemical properties of holo- and apo-NADPH-adrenodoxin reductase and interaction between non-heme iron proteins and the reductase (1976), Biochemistry, 15, 3082-3090.
[Hiwatashi 1977] Hiwatashi, A.; Ichikawa, Y.; Yamano, T. Crystallization and properties of reduced nicotinamide adenine dinucleotide phosphate-adrenodoxin reductase of pig adrenocortical mitochondria (1977), FEBS Lett., 82, 201-205.
[Hanukoglu 1987] Hanukoglu, I.; Gutfinger, T.; Haniu, M.; Shively, J.E. Isolation of a cDNA for adrenodoxin reductase (ferredoxin-NADP+ reductase). Implications for mitochondrial cytochrome P-450 systems (1987), Eur. J. Biochem., 169, 449-455.
[Hiwatashi 1976b] Hiwatashi, A.; Ichikawa, Y.; Yamano, T.; Maruya, N. Properties of crystalline reduced nicotinamide adenine dinucleotide phosphate-adrenodoxin reductase from bovine adrenocortical mitochondria. II. Essential histidyl and cysteinyl residues at the NADPH binding site of NADPH-adrenodoxin reductase (1976), Biochemistry, 15, 3091-3097.
[Omura 1966] Omura, T.; Sanders, E.; Estabrook, R.W.; Cooper, D.Y.; Rosenthal, O. Isolation from adrenal cortex of a nonheme iron protein and a flavoprotein functional as a reduced triphosphopyridine nucleotide-cytochrome P-450 reductase (1966), Arch. Biochem. Biophys., 117, 660-672.
[Warburton 1995] Warburton, R.J.; Seybert D.W. Structural and functional characterization of bovine adrenodoxin reductase by limited proteolysis (1995), Biochim. Biophys. Acta, 1246, 39-46.
[Ziegler 2000] Ziegler, G.A.; Schulz, G.E. Crystal structures of adrenodoxin reductase in complex with NADP+ and NADPH suggesting a mechanism for the electron transfer of an enzyme family (2000), Biochemistry, 39, 10986-10995.
[Kuban R.J.; Marg 1993] Kuban R.J.; Marg, A.; Resch, M.; Ruckpaul, K. Crystallization of bovine adrenodoxin reductase in a new unit cell and its crystallographic characterization (1993), J. Mol. Biol., 234, 245-248.
[McLean 2003] McLean, K.J.; Scrutton, N.S.; Munro, A.W. Kinetic, spectroscopic and thermodynamic characterization of the Mycobacterium tuberculosis adrenodoxin reductase homologue FprA (2003), Biochem. J., 372, 317-327.
[Tuckey 2002] Tuckey, R.C.; Headlam, M.J. Placental cytochrome P450scc (CYP11A1): comparison of catalytic properties between conditions of limiting and saturating adrenodoxin reductase (2002), J. Steroid Biochem. Mol. Biol., 81, 153-158.
[Ewen 2008] Ewen, K.M.; Schiffler, B.; Uhlmann-Schiffler, H.; Bernhardt, R.; Hannemann, F. The endogenous adrenodoxin reductase-like flavoprotein arh1 supports heterologous cytochrome P450-dependent substrate conversions in Schizosaccharomyces pombe (2008), FEMS Yeast Res., 8, 432-441.
[Liao 2010] Liao, W.; Heo, G.; Dodder, N.; Pikuleva, I.; Turko, I. Optimizing the conditions of a multiple reaction monitoring assay for membrane proteins: Quantification of cytochrome P450 11A1 and adrenodoxin reductase in bovine adrenal cortex and retina (2010), Anal. Chem., 82, 5760-5767.
[Kobayashi 1995] Kobayashi, K.; Miura, S.; Miki, M.; Ichikawa, Y.; Tagawa, S. Interaction of NADPH-adrenodoxin reductase with NADP+ as studied by pulse radiolysis (1995), Biochemistry, 34, 12932-12936.
[Cao 2000] Cao, P.R.; Buelow, H.; Dumas, B.; Bernhardt, R. Construction and characterization of a catalytic fusion protein system: P-45011beta-adrenodoxin reductase-adrenodoxin (2000), Biochim. Biophys. Acta, 1476, 253-264.
[Sagara 1993] Sagara, Y.; Wada, A.; Takata, Y.; Waterman, M.; Sekimizu, K.; Horiuchi, T. Direct expression of adrenodoxin reductase in Escherichia coli and the functional characterization (1993), Biol. Pharm. Bull., 16, 627-630.
[Hanukoglu 1986] Hanukoglu, I.; Hanukoglu, Z. Stoichiometry of mitochondrial cytochromes P-450, adrenodoxin and adrenodoxin reductase in adrenal cortex and corpus luteum. Implications for membrane organization and gene regulation (1986), Eur. J. Biochem., 157, 27-31.
[Hanukoglu 1989] Hanukoglu, I.; Gutfinger, T. cDNA sequence of adrenodoxin reductase. Identification of NADP-binding sites in oxidoreductases (1989), Eur. J. Biochem., 180, 479-484.
[Mueller 2001] Mueller, E.C.; Lapko, A.; Otto, A.; Mueller, J.J.; Ruckpaul, K.; Heinemann, U. Covalently crosslinked complexes of bovine adrenodoxin with adrenodoxin reductase and cytochrome P450scc. Mass spectrometry and Edman degradation of complexes of the steroidogenic hydroxylase system (2001), Eur. J. Biochem., 268, 1837-1843.
[de Rosa 2007] de Rosa, M.; Pennati, A.; Pandini, V.; Monzani, E.; Zanetti, G.; Aliverti, A. Enzymatic oxidation of NADP+ to its 4-oxo derivative is a side-reaction displayed only by the adrenodoxin reductase type of ferredoxin-NADP+ reductases (2007), FEBS J., 274, 3998-4007.
[Cenas 1990] Cenas, N.; Marcinkeviciene, J.; Kulys, J.; Usanov, S. A negative cooperativity between NADPH and adrenodoxin on binding to NADPH:adrenodoxin reductase (1990), FEBS Lett., 259, 338-340.
[Sugiyama 1975] Sugiyama, T.; Yamano, T. Purification and crystallization of NADPH adrenodoxin reductase from bovine adrenocortical mitochondria (1975), FEBS Lett., 52, 145-148.
[Hara 1989] Hara, T.; Kimura, T. Active complex between adrenodoxin reductase and adrenodoxin in the cytochrome P-450scc reduction reaction (1989), J. Biochem., 105, 601-605.
[Fujii 1991] Fujii, S.; Nonaka, Y.; Okamoto, M.; Miura, R. On the ligand-protein and ligand-flavin interactions in NADPH-adrenodoxin reductase as studied by (1991), J. Biochem., 109, 144-149.
[Sakamoto 1982] Sakamoto, H.; Ohta, M.; Miura, R.; Sugiyama, T.; Yamano, T.; Miyake, Y. Studies on the reaction mechanism of NADPH-adrenodoxin reductase with NADPH (1982), J. Biochem., 92, 1941-1950.
[Hiwatashi 1982] Hiwatashi, A.; Ichikawa, Y. Purification and properties of the tightly bound reduced nicotinamide adenine dinucleotide phosphate-adrenodoxin reductase of bovine adrenocortical mitochondria (1982), J. Biochem., 92, 335-342.
[Chu 1973] Chu, J.; Kimura, T. Studies on adrenal steroid hydroxylases. Molecular and catalytic properties of adrenodoxin reductase (a flavoprotein) (1973), J. Biol. Chem., 248, 2089-2094.
[Driscoll 1986] Driscoll, W.; Omdahl, J. Kidney and adrenal mitochondria contain two forms of NADPH-adrenodoxin reductase-dependent iron-sulfur proteins. Isolation of the two porcine renal ferredoxins (1986), J. Biol. Chem., 261, 4122-4125.
[Miura 1991] Miura, S.; Tomita, S.; Ichikawa, Y. Modification of histidine 56 in adrenodoxin with diethyl pyrocarbonate inhibited the interaction with cytochrome P-450scc and adrenodoxin reductase (1991), J. Biol. Chem., 266, 19212-19216.
[Ziegler 1999] Ziegler, G.A.; Vonrhein, C.; Hanukoglu, I.; Schulz, G.E. The structure of adrenodoxin reductase of mitochondrial P450 systems: electron transfer for steroid biosynthesis (1999), J. Mol. Biol., 289, 981-990.
[Salamanca-Pinzon 2011] Salamanca-Pinzon, S.; Guengerich, F. A tricistronic human adrenodoxin reductase-adrenodoxin-cytochrome P450 27A1 vector system for substrate hydroxylation in Escherichia coli (2011), Protein Expr. Purif., 79, 231-236.
[Imamichi 2014] Imamichi, Y.; Mizutani, T.; Ju, Y.; Matsumura, T.; Kawabe, S.; Kanno, M.; Yazawa, T.; Miyamoto, K. Transcriptional regulation of human ferredoxin reductase through an intronic enhancer in steroidogenic cells (2014), Biochim. Biophys. Acta, 1839, 33-42.
[Linares 2015] Linares, C.I.; Ferrin, G.; Aguilar-Melero, P.; Gonzalez-Rubio, S.; Rodriguez-Peralvarez, M.; Sanchez-Arago, M.; Chicano-Galvez, E.; Cuezva, J.M.; Montero-Alvarez, J.L.; Muntane, J.; de la Mata, M. Sensitivity to anti-Fas is independent of increased cathepsin D activity and adrenodoxin reductase expression occurring in NOS-3 overexpressing HepG2 cells (2015), Biochim. Biophys. Acta, 1853, 1182-1194 .
[Khatri 2016] Khatri, Y.; Carius, Y.; Ringle, M.; Lancaster, C.R.; Bernhardt, R. Structural characterization of CYP260A1 from Sorangium cellulosum to investigate the 1alpha-hydroxylation of a mineralocorticoid (2016), FEBS Lett., 590, 4638-4648 .
[Khatri 2017] Khatri, Y.; Schifrin, A.; Bernhardt, R. Investigating the effect of available redox protein ratios for the conversion of a steroid by a myxobacterial CYP260A1 (2017), FEBS Lett., 591, 1126-1140 .
[Abdulmughni 2017] Abdulmughni, A.; Jozwik, I.K.; Putkaradze, N.; Brill, E.; Zapp, J.; Thunnissen, A.W.; Hannemann, F.; Bernhardt, R. Characterization of cytochrome P450 CYP109E1 from Bacillus megaterium as a novel vitamin D3 hydroxylase (2017), J. Biotechnol., 243, 38-47 .
[Hanukoglu 2017] Hanukoglu, I. Conservation of the enzyme-coenzyme interfaces in FAD and NADP binding adrenodoxin reductase - a ubiquitous enzyme (2017), J. Mol. Evol., 85, 205-218 .
[Ershov 2017] Ershov, P.; Mezentsev, Y.; Gilep, A.; Usanov, S.; Buneeva, O.; Medvedev, A.; Ivanov, A. Isatin-induced increase in the affinity of human ferrochelatase and adrenodoxin reductase interaction (2017), Protein Sci., 26, 2458-2462 .
[Khalil 2017] Khalil, M.; Bernhardt, R.; Hellwig, P. Raman and infrared spectroscopic evidence for the structural changes of the 2Fe2S cluster and its environment during the interaction of adrenodoxin and adrenodoxin reductase (2017), Spectrochim. Acta A. Mol. Biomol. Spectrosc., 183, 298-305 .